Noc2l (MGI:MGI:1931051)
Organism: Mus musculus
Type: Gene Ontology causal activity model

Annotated activities:
- Noc2l has histone binding [sequence alignment: PMID 16322561]
- Noc2l acts causally upstream of or within obsolete negative regulation of histone acetylation [sequence alignment: PMID 16322561]
- Noc2l acts causally upstream of or within negative regulation of transcription by RNA polymerase II [sequence alignment: PMID 16322561]
- Noc2l has p53 binding [sequence alignment: PMID 16322561]
Other statements:
- Noc2l (located in nucleus) [sequence alignment: PMID 16322561]
- Noc2l (part of nucleosome) [sequence alignment: PMID 16322561]